The protein acetylation in regulation of cancer-associated events
Targeting the acetylation signaling pathway in cancer therapy. Fabin Dang, et al. Semin Cancer Biol. ;85:209-218. PMC8423867, F4

A. Protein lysine acetylation is widely involved in modulating the protein stability and activity of oncoproteins and tumor suppressors, which are involved in various cellular process such as genomic stability control, angiogenesis, immune response and glucose metabolism. B. Representative of oncoproteins and tumor suppressors regulated by lysine acetylation.

Possible Homo sapiens genes, matched automatically to the figure's text: PCK1, FOXO1, ETS1, AKT1, SKP2, PTEN, ATM, STAT2, IRF9
Possible Mus musculus genes, matched automatically to the figure's text: Pck1, Foxo1, Meta, Ets1, Akt1, ras, Myc, Skp2, Pten, H1, H3, Atm, Stat2, Irf9
